Target: TMEM165
Organism: Homo sapiens
Identifier: Q9HC07
Protein name: Putative divalent cation/proton antiporter TMEM165

Regulation collected from pathway and interaction resources:
AR (Androgen receptor) regulates transcription of TMEM165 [HTRIdb; PMID 20610535]

Intercellular roles and location: intracellular, receptor, transmembrane